A KEGG ortholog group

Reactions catalysed:
* trans,trans-Farnesyl diphosphate + H2O <=> Avermitilol + Diphosphate (R09896)

Pathways:
* Sesquiterpenoid and triterpenoid biosynthesis (map00909)

Functional classification:
* Enzymes > 4. Lyases > 4.2  Carbon-oxygen lyases > 4.2.3  Acting on phosphates > 4.2.3.96  this ortholog

This ortholog is avermitilol synthase.
KEGG ortholog K18110
Symbol: tpc1
EC: 4.2.3.96

References:
* Chou WK et al. Genome mining in Streptomyces avermitilis: cloning and characterization of SAV_76, the synthase for a new sesquiterpene, avermitilol. J Am Chem Soc 132:8850-1 (2010) doi:10.1021/ja103087w
